MNXR204125: reaction in the MetaNetX namespace

Reaction: dodecanoyl-CoA (MNXM1092909) + acyl carrier protein (MNXM1563620) = Dodecanoyl-ACP (n-C12:0ACP) (MNXM1563945) + CoA (MNXM727276)
Not balanced or not checked.
Compounds:
- dodecanoyl-CoA (MNXM1092909; chebi:57375), C33H54N7O17P3S, charge -4, SMILES CCCCCCCCCCCC(=O)SCCNC(=O)CCNC(=O)[C@H](O)C(C)(C)COP(=O)([O-])OP(=O)([O-])OC[C@H]1O[C@@H](N2C=NC3=C2N=CN=C3N)[C@H](O)[C@@H]1OP(=O)([O-])[O-]
- acyl carrier protein (MNXM1563620; vmhM:ACP), H4S*, charge 0, SMILES [H]S[*]([H])([H])[H]
- Dodecanoyl-ACP (n-C12:0ACP) (MNXM1563945; vmhM:ddcaACP), C12H23OS*, charge 0, SMILES [*]SC(=O)CCCCCCCCCCC
- CoA (MNXM727276; chebi:57287), C21H32N7O16P3S, charge -4, SMILES CC(C)(COP(=O)([O-])OP(=O)([O-])OC[C@H]1O[C@@H](N2C=NC3=C2N=CN=C3N)[C@H](O)[C@@H]1OP(=O)([O-])[O-])[C@@H](O)C(=O)NCCC(=O)NCCS

The same reaction in each source database:
- VMH ACPACT: Coenzyme A + Dodecanoyl-ACP (n-C12:0ACP) => acyl carrier protein + Dodecanoyl-CoA (n-C12:0CoA)
